Pathway: L-isoleucine biosynthesis
Organism: Bacillus subtilis (strain 168)

Class: Amino-acid biosynthesis

Sub-pathway: 2-oxobutanoate from L-threonine
Member: 2-iminobutanoate/2-iminopropanoate deaminase, gene ridA (BSU00480), UniProt P37552, EC 3.5.99.10
  2-iminobutanoate + H2O = 2-oxobutanoate + NH4(+) [RHEA:39975] PMID:22094463
  2-iminopropanoate + H2O = pyruvate + NH4(+) [RHEA:40671]
  Location: Cytoplasm
  Function: Accelerates the release of ammonia from reactive enamine/imine intermediates of the PLP-dependent threonine dehydratase (IlvA) in the low water environment of the cell. It catalyzes the deamination of enamine/imine intermediates to yield 2-ketobutyrate and ammonia. It is required for the detoxification of reactive intermediates of IlvA due to their highly nucleophilic abilities. Involved in the isoleucine biosynthesis.
  Evidence for the pathway: by similarity
Step 1 of 1: L-threonine dehydratase biosynthetic IlvA, gene ilvA (BSU21770), UniProt P37946, EC 4.3.1.19
  L-threonine = 2-oxobutanoate + NH4(+) [RHEA:22108]
  Cofactors: pyridoxal 5'-phosphate
  Function: Catalyzes the anaerobic formation of alpha-ketobutyrate and ammonia from threonine in a two-step reaction. The first step involved a dehydration of threonine and a production of enamine intermediates (aminocrotonate), which tautomerizes to its imine form (iminobutyrate). Both intermediates are unstable and short-lived. The second step is the nonenzymatic hydrolysis of the enamine/imine intermediates to form 2-ketobutyrate and free ammonia. In the low water environment of the cell, the second step is accelerated by RidA (By similarity).

Sub-pathway: L-isoleucine from 2-oxobutanoate
Step 1 of 4: Acetolactate synthase large subunit, gene ilvB (BSU28310), UniProt P37251, EC 2.2.1.6
  2 pyruvate + H(+) = (2S)-2-acetolactate + CO2 [RHEA:25249]
  Cofactors: Mg(2+), thiamine diphosphate
Step 1 of 4: Acetolactate synthase small subunit, gene ilvH (BSU28300), UniProt P37252, EC 2.2.1.6
  2 pyruvate + H(+) = (2S)-2-acetolactate + CO2 [RHEA:25249]
Step 2 of 4: Ketol-acid reductoisomerase (NADP(+)), gene ilvC (BSU28290), UniProt P37253, EC 1.1.1.86
  (2R)-2,3-dihydroxy-3-methylbutanoate + NADP(+) = (2S)-2-acetolactate + NADPH + H(+) [RHEA:22068]
  (2R,3R)-2,3-dihydroxy-3-methylpentanoate + NADP(+) = (S)-2-ethyl-2-hydroxy-3-oxobutanoate + NADPH + H(+) [RHEA:13493]
  Cofactors: Mg(2+)
  Evidence for the pathway: by sequence model
Step 3 of 4: Dihydroxy-acid dehydratase, gene ilvD (BSU21870), UniProt P51785, EC 4.2.1.9
  (2R)-2,3-dihydroxy-3-methylbutanoate => 3-methyl-2-oxobutanoate + H2O [RHEA:24809]
  (2R,3R)-2,3-dihydroxy-3-methylpentanoate => (S)-3-methyl-2-oxopentanoate + H2O [RHEA:27694]
  Cofactors: [2Fe-2S] cluster, Mg(2+)
  Function: Functions in the biosynthesis of branched-chain amino acids. Catalyzes the dehydration of (2R,3R)-2,3-dihydroxy-3-methylpentanoate (2,3-dihydroxy-3-methylvalerate) into 2-oxo-3-methylpentanoate (2-oxo-3-methylvalerate) and of (2R)-2,3-dihydroxy-3-methylbutanoate (2,3-dihydroxyisovalerate) into 2-oxo-3-methylbutanoate (2-oxoisovalerate), the penultimate precursor to L-isoleucine and L-valine, respectively.
  Evidence for the pathway: by sequence model
Step 4 of 4: Branched-chain-amino-acid transaminase 1, gene ilvE (BSU02390), UniProt O31461, EC 2.6.1.42
  L-leucine + 2-oxoglutarate = 4-methyl-2-oxopentanoate + L-glutamate [RHEA:18321]
  L-isoleucine + 2-oxoglutarate = (S)-3-methyl-2-oxopentanoate + L-glutamate [RHEA:24801]
  L-valine + 2-oxoglutarate = 3-methyl-2-oxobutanoate + L-glutamate [RHEA:24813]
  Cofactors: pyridoxal 5'-phosphate
  Regulation: Inhibited by canaline.
Step 4 of 4: Branched-chain-amino-acid aminotransferase 2, gene ilvK (BSU38550), UniProt P39576, EC 2.6.1.42
  L-leucine + 2-oxoglutarate = 4-methyl-2-oxopentanoate + L-glutamate [RHEA:18321]
  L-isoleucine + 2-oxoglutarate = (S)-3-methyl-2-oxopentanoate + L-glutamate [RHEA:24801]
  L-valine + 2-oxoglutarate = 3-methyl-2-oxobutanoate + L-glutamate [RHEA:24813]
  Cofactors: pyridoxal 5'-phosphate
  Regulation: Inhibited by canaline.
  Function: Transaminates branched-chain amino acids and ketoglutarate.
